# TNNI3 (troponin I3, cardiac type)

Organism: Homo sapiens
Source: PhosphoSitePlus regulatory sites

Modified sites with a known effect (13):
- S23 phosphorylation: PAPIRRRsSNYRAYA | domain Troponin-I_N | function: activity, induced; molecular association, regulation; protein conformation; activity, inhibited | process: cytoskeletal reorganization | protein binding: TNNC1 (disrupted) | note: increased myofilament length ; muscle contraction | PMID 15134451; 24116014; 24585778; 27557662; 28018230; 37791815; 8543035
- S24 phosphorylation: APIRRRSsNYRAYAT | domain Troponin-I_N | function: activity, induced; molecular association, regulation; protein conformation; activity, inhibited | process: cytoskeletal reorganization | protein binding: TNNC1 (disrupted) | note: increased myofilament length ; muscle contraction | PMID 15134451; 24116014; 24585778; 27557662; 28018230; 37791815; 8543035
- Y26 phosphorylation: IRRRSSNyRAYATEP | domain Troponin-I_N | function: molecular association, regulation | note: accelerates Ca2+ dissociation from TNNI3 on the thin filament | PMID 25252176
- T31 phosphorylation: SNYRAYAtEPHAKKK | domain Troponin-I_N | function: molecular association, regulation; protein conformation | protein binding: C16orf82 (induced); TNC (induced) | PMID 18986304
- S39 phosphorylation: EPHAKKKsKISASRK | function: molecular association, regulation | protein binding: TNNC1 (disrupted) | PMID 11121119
- S42 phosphorylation: AKKKSKIsASRKLQL | function: molecular association, regulation; activity, inhibited | protein binding: TNNC1 (disrupted) | note: reduced maximal force generation | PMID 15134451; 24116014
- S44 phosphorylation: KKSKISAsRKLQLKT | function: molecular association, regulation; activity, inhibited | protein binding: TNNC1 (disrupted) | note: reduced maximal force generation | PMID 15134451; 24116014
- T51 phosphorylation: SRKLQLKtLLLQIAK | domain Troponin | function: molecular association, regulation; protein conformation | protein binding: C16orf82 (induced); TNC (induced) | PMID 18986304
- T129 phosphorylation: ITEIADLtQKIFDLR | domain Troponin | function: molecular association, regulation; protein conformation | protein binding: C16orf82 (induced); TNC (induced) | PMID 18986304
- T143 phosphorylation: RGKFKRPtLRRVRIS | domain Troponin | function: activity, induced; molecular association, regulation; activity, inhibited; protein conformation | protein binding: TNNC1 (disrupted); C16orf82 (induced); TNC (induced) | note: reduced maximal force generation; induces Ca2+ sensitivity myofilaments without affecting LDA | PMID 12044157; 18986304; 24116014; 24585778
- S150 phosphorylation: TLRRVRIsADAMMQA | domain Troponin | function: activity, induced; molecular association, regulation | process: cytoskeletal reorganization; signaling pathway regulation | protein binding: ACTB (disrupted) | note: increases myofilament Ca(2+)-sensitive force development and blunts PKA-dependent desensitization | PMID 22456184; 22493448; 28018230
- S166 phosphorylation: LGARAKEsLDLRAHL | domain Troponin | function: molecular association, regulation | protein binding: TNNC1 (disrupted) | PMID 11121119
- S199 phosphorylation: RKNIDALsGMEGRKK | function: protein stabilization; molecular association, regulation; activity, inhibited | protein binding: ACTA1 (disrupted); TPM1 (disrupted) | note: reduced maximal force generation; any alteration on S199 affect the sensitivity of TNNI3 to proteolysis | PMID 24116014; 25771144

Protein type: Actin-binding; Motility/polarity/chemotaxis; Motor
UniProt: P19429
